Gabpb1 (MGI:MGI:95611)
GO-CAM causal activity model. Organism: Mus musculus.

Annotated activities:
- Gabpb1 acts causally upstream of or within positive regulation of transcription by RNA polymerase II [PMID 9857059]
- Gabpb1 has transcription cis-regulatory region binding [PMID 9857059]
Other statements:
- Gabpb1 (located in nucleus) [PMID 9857059]